Pathway figure: Adhesin RadD: the secret weapon of Fusobacterium nucleatum
Paper: Adhesin RadD: the secret weapon of Fusobacterium nucleatum. Dingjiacheng Jia, et al. Gut Microbes. 2024 Nov 9;16(1). PMC11552248, F1
Automatic matches of the figure's words to Homo sapiens gene names (unchecked): TIGIT, CDH1, MMP9, PCNA

Caption: Adhesin RadD: the secret weapon of Fusobacterium nucleatum. (a) Fusobacterium nucleatum promotes colorectal cancer development through several adhesin. FadA binds to E-cadherin; Fap2 binds to gal-GalNAc of tumor cells and TIGIT inhibitory receptors on the surface of T cells and NK cells to initiate immune evasion; Zhang et al. found that RadD could bind to CD147 receptor. (b) Zhang et al. successfully screened for a novel adhesin of Fusobacterium nucleatum, RadD, based on the mariner-based transposon libraries. RadD could bind to CD147 and activate the downstream PI3K-AKT-NF-κB-MMP9 signaling pathway to promote colorectal cancer proliferation. (c) in the future, material-modified nanovaccine, probiotic-derived bacteriocins, specific phages, and clinical drugs can be used to target the elimination of Fusobacterium nucleatum. Abbreviations: TIGIT, T cell immunoglobulin and ITIM domain; NK cells, natural killer cells; WT, wild type; MMP, matrix metalloproteinases. Figure was created with BioRender.com
